L-Lysine Metabolic Pathway Involved in Pyridoxine-Dependent Epilepsy
Metabolite Identification Using Infrared Ion Spectroscopy—Novel Biomarkers for Pyridoxine-Dependent Epilepsy. Rianne E. van Outersterp, et al. Anal Chem. 2021 Nov 23;93(46):15340-15348. PMC8613736, SF1

(a) Inactivity of the enzyme antiquitin coded by the ALDH7A1 gene leads to (b) accumulation of α-aminoadipic semialdehyde (α-AASA) and its cyclic counterpart piperideine-6-carboxylic acid (P6C). (c) P6C can react spontaneously with several β-ketoacids or β-diacids, resulting in the formation of a range of P6C-derived biomarkers (1–4), several of which are identified here. Orange arrows indicate metabolites found at elevated levels in PDE.
